Relations of Homo sapiens ENG in Comparative Toxicogenomics Database, through Pathway Commons
This database curates links between chemicals and genes. Its gene-to-gene pairs are inferred by rule, often only because both genes are linked to the same chemical, so the cited papers may not show a direct effect.

ENG has its expression controlled by ALCAM [PMID 34995009]; ALKBH5 [PMID 34995009]; PPARG [PMID 34995009]; TGFB1 [PMID 30165855].
ENG is affected by (+)-catechin [PMID 24763279]; 17beta-estradiol [PMID 30165855]; 4,4'-sulfonyldiphenol [PMID 31601247]; 5-aza-2'-deoxycytidine [PMID 19559774]; Arsenic Trioxide [PMID 20458559]; N-acetyl-L-cysteine [PMID 32947957]; S-(1,2-dichlorovinyl)-L-cysteine [PMID 35811015]; Salinomycin [PMID 30273566]; Selenium [PMID 19244175]; Y-27632 [PMID 35388712]; aflatoxin B1 [PMID 30157460]; all-trans-retinoic acid [PMID 33167477]; benzene-1,2,4-triol [PMID 24530881]; benzo[a]pyrene [PMID 27901495, 30157460]; benzo[e]pyrene [PMID 30157460]; bis(2-ethylhexyl) phthalate [PMID 31163220]; bisphenol A [PMID 26546977, 32156529]; cadmium atom [PMID 35301059]; cobalt dichloride [PMID 19320972]; copper(II) sulfate [PMID 19549813]; deoxynivalenol [PMID 31863870]; dexamethasone [PMID 25047013]; dicrotophos [PMID 28302478]; dioxygen [PMID 34995009]; doxorubicin [PMID 15033991, 29803840].
ENG is affected by iohexol [PMID 29705293]; iopamidol [PMID 29705293]; lipopolysaccharide [PMID 35811015]; losartan [PMID 32947957]; methapyrilene [PMID 30157460]; niclosamide [PMID 36318118]; ozone [PMID 23033980]; perfluorooctanoic acid [PMID 26879310]; raloxifene hydrochloride [PMID 20135064, 32947957]; silver molecular entity [PMID 29703973]; sodium dichromate [PMID 17685462]; temozolomide [PMID 31758290]; tert-butyl hydroperoxide [PMID 15336504]; testosterone enanthate [PMID 17440010]; triclosan [PMID 30510588]; tris(2-butoxyethyl) phosphate [PMID 29024780]; urethane [PMID 28818685]; valproic acid [PMID 29154799].